SynGO synapse annotation of Rpl19
Organism: Mus musculus
Type: Gene Ontology causal activity model
Rationale: The supplemental table S1 contains proteins identified in the PSD preparation (Synaptic junctional protein preparation). For proteins coming from datasets derived from PSD (detergent-resistant synaptic junctions) preparations without defined selection / enrichment of the pre- or postsynaptic compartment we cannot assign these proteins to excitatory and/or inhibitory nor to the presynapse or / and postsynapse without further information.. Experimental description: Briefly adult mouse brains (2-16 months, 20 animals, 10 g wet weight) were homogenized ... p. 915
Gene products: Rpl19

Annotated activities:
1. activity of Rpl19 [PMID 16452087]
   occurs in: synapse (part of brain) [PMID 16452087]